EC 4.1.2.4: deoxyribose-phosphate aldolase (BRENDA) (part 2 of 3)
Reaction: 2-deoxy-D-ribose 5-phosphate = D-glyceraldehyde 3-phosphate + acetaldehyde

Horinouchi, N.; Ogawa, J.; Kawano, T.; Sakai, T.; Saito, K.; Matsumoto, S.; Sasaki, M.; Mikami, Y.; Shimizu, S. Efficient production of 2-deoxyribose 5-phosphate from glucose and acetaldehyde by coupling of the alcoholic fermentation system of Bakers yeast and deoxyriboaldolase-expressing Escherichia coli (2006), Biosci. Biotechnol. Biochem., 70, 1371-1378.
Organisms: Escherichia coli, Escherichia coli 10B5/pTS8
Substrates and products: 2-deoxy-D-ribose 5-phosphate -> D-glyceraldehyde 3-phosphate + acetaldehyde [Escherichia coli, Escherichia coli 10B5/pTS8]
Names used: DERA [Escherichia coli]

Jennewein, S.; Schuermann, M.; Wolberg, M.; Hilker, I.; Luiten, R.; Wubbolts, M.; Mink, D. Directed evolution of an industrial biocatalyst: 2-deoxy-D-ribose 5-phosphate aldolase (2006), Biotechnol. J., 1, 537-548.
Organisms: Escherichia coli
Substrates and products: (S)-4-chloro-3-hydroxybutanal + acetaldehyde -> (3R,5S)-6-chloro-2,4,6-trideoxyhexapyranoside; 2-deoxy-D-ribose 5-phosphate <=> D-glyceraldehyde 3-phosphate + acetaldehyde; chloroacetaldehyde + acetaldehyde -> (S)-4-chloro-3-hydroxybutanal
Inhibitors (-): Chloroacetaldehyde (the enzyme is rapidly and irreversibly inactivated and loses 84.9% of its enzymatic activity in the presence of 200 mM chloroacetaldehyde)
KM: 24 mM for Chloroacetaldehyde (mutant enzyme F200I); 54.6 mM for Chloroacetaldehyde (wild type enzyme)
Variants: D84G/DELTAY259 (the catalytic activity towards 2-deoxy-D-ribose-5-phosphate cleavage is increased 4fold compared to the wild type enzyme); F200I (shows a nearly 14fold increase in productivity for (3R,5S)-6-chloro-2,4,6-trideoxyhexapyranoside formation); K13C (shows a slight increase in productivity for (3R,5S)-6-chloro-2,4,6-trideoxyhexapyranoside formation); M185T (shows a slight increase in productivity for (3R,5S)-6-chloro-2,4,6-trideoxyhexapyranoside formation); M185V (mutation results in an about 5fold increase in (3R,5S)-6-chloro-2,4,6-trideoxyhexapyranoside formation compared to the wild type enzyme); N80S/E127G/M185V/S258T/Y259T (contains an additional C-terminal KTQLSCTKW sequence, the catalytic activity towards 2-deoxy-D-ribose-5-phosphate cleavage is increased 2.5fold compared to the wild type enzyme); S239C (shows a slight increase in productivity for (3R,5S)-6-chloro-2,4,6-trideoxyhexapyranoside formation); S93G/A174V (shows a nearly 3fold increase in productivity for (3R,5S)-6-chloro-2,4,6-trideoxyhexapyranoside formation); T19I/I166T (shows a slight increase in productivity for (3R,5S)-6-chloro-2,4,6-trideoxyhexapyranoside formation); T19S (shows a slight increase in productivity for (3R,5S)-6-chloro-2,4,6-trideoxyhexapyranoside formation)
Cloning: expressed in Escherichia coli strain BL21 Star (DE3)
Names used: 2-deoxy-D-ribose 5-phosphate aldolase; DERA

Horinouchi, N.; Ogawa, J.; Kawano, T.; Sakai, T.; Saito, K.; Matsumoto, S.; Sasaki, M.; Mikami, Y.; Shimizu, S. One-pot microbial synthesis of 2-deoxyribonucleoside from glucose, acetaldehyde, and a nucleobase (2006), Biotechnol. Lett., 28, 877-881.
Organisms: Escherichia coli, Escherichia coli 10B5/pTS8
Substrates and products: D-glyceraldehyde 3-phosphate + acetaldehyde -> 2-deoxy-D-ribose 5-phosphate [Escherichia coli, Escherichia coli 10B5/pTS8]
Names used: DERA [Escherichia coli]

Feron, G.; Mauvais, G.; Martin, F.; Semon, E.; Blin-Perrin, C. Microbial production of 4-hydroxybenzylidene acetone, the direct precursor of raspberry ketone (2007), Lett. Appl. Microbiol., 45, 29-35.
Organisms: Bacillus cereus, Bacillus subtilis, Escherichia coli
Substrates and products: 2-deoxy-D-ribose 5-phosphate -> D-glyceraldehyde 3-phosphate + acetaldehyde [Bacillus subtilis, Escherichia coli, Bacillus cereus]
Names used: DERA [Bacillus subtilis, Escherichia coli, Bacillus cereus]

Ueno, A.; Dautu, G.; Munyaka, B.; Carmen, G.; Kobayashi, Y.; Igarashi, M. Toxoplasma gondii: Identification and characterization of bradyzoite-specific deoxyribose phosphate aldolase-like gene (TgDPA) (2009), Exp. Parasitol., 121, 55-63.
Organisms: Toxoplasma gondii
Natural substrates and products: 2-deoxy-D-ribose 5-phosphate -> D-glyceraldehyde 3-phosphate + acetaldehyde
Source tissue: bradyzoite
Molecular weight: 31000 Da (predicted); 31000 Da (transfected HEK-293T cells, determined by SDS-PAGE and Western blot analysis); 57000 Da (GST-fused protein expressed in Escherichia coli cells, determined by SDS-PAGE)
Cloning: into the vector pGEX-6P-2 for expression in Escherichia coli BL21DE3 pLysS cells and into pcDNA6/V5-HisA for transfection of HEK-293T cells
Purification: the GST-fused protein is affinity purified by glutathione-Sepharose beads
Names used: deoxyribose-phosphate aldolase; TgDPA

Rashid, N.; Imanaka, H.; Imanaka, T. An archaeal 2-deoxyribose 5-phosphate aldolase that exhibits closer homology to bacteria rather than archaea (2008), J. Chem. Soc. Pak., 30, 740-749.
Organisms: Thermococcus kodakarensis
Protein: deoC (Q877I0) (Thermococcus kodakaraensis KOD1)
Natural substrates and products: 2-deoxy-D-ribose 5-phosphate -> D-glyceraldehyde 3-phosphate + acetaldehyde
pH optimum: 4
Temperature optimum: 95 °C
Names used: 2-deoxyribose 5-phosphate aldolase; Tk-DeoC

Stanton, C.L.; Houk, K.N. Benchmarking pKa prediction methods for residues in proteins (2008), J. Chem. Theory Comput., 4, 951-966.
Organisms: Escherichia coli
Protein: deoC (P0A6L0)
Natural substrates and products: 2-deoxy-D-ribose 5-phosphate <=> D-glyceraldehyde 3-phosphate + acetaldehyde
Names used: 2-Deoxyribose-5-phosphate aldolase; DERA

Pei, X.; Wang, Q.; Qiu, X.; Ying, L.; Tao, J.; Xie, T. The fed-batch production of a thermophilic 2-deoxyribose-5-phosphate aldolase (DERA) in Escherichia coli by exponential feeding strategy control (2010), Appl. Biochem. Biotechnol., 162, 1423-1434.
Organisms: Hyperthermus butylicus
Function: physiological function (DERA catalyzes a sequential aldol reaction that is useful to synthesize a key fragment of atorvastatin)
Expression: down-regulated (when the concentration of acetate is over 1.0 g/l, DERA expression level decreases); up-regulated (2 mmol IPTG induces the expression of DERA. As the induction proceeds, the target protein expression level first increases and then decreases, and DERA concentration improves and reaches a plateau after 6 h of induction. DERA concentration increases with the biomass growth and peaks at the end of the culture period at 5.12 g/l with total volumetric productivity of 0.256 gl-1h-1, which are over 10 and 5fold higher than conventional batch culture, respectively)
Cloning: expressed in Escherichia coli BL21 (DE3) from pET303-DERA008 in both batch and fed-batch cultures, under the control of the IPTG-inducible T7 promoter
Application: biotechnology (efficient process for the production of thermophilic DERA designed from the point of view of recombinant enzyme concentration and productivity, which is economically and technically viable and can be used as a guide for production of other synthetically useful enzymes)
Names used: 2-Deoxyribose-5-phosphate aldolase; DERA

Poutanen, M.; Varhimo, E.; Kalkkinen, N.; Sukura, A.; Varmanen, P.; Savijoki, K. Two-dimensional difference gel electrophoresis analysis of Streptococcus uberis in response to mutagenesis-inducing ciprofloxacin challenge (2009), J. Proteome Res., 8, 246-255.
Organisms: Streptococcus uberis
Protein: strain ATCC BAA-854 (0140J)
Function: physiological function (the organism responds to ciprofloxacin by controlling synthesis of enzymes, e.g. DeoC, with potential role in oxidative damage response and in nucleotide biosynthesis)
Expression: up-regulated (is induced by the fluoroquinolone antibiotic ciprofloxacin)
Names used: DeoC; deoxyribose-phosphate aldolase

Kim, Y.M.; Chang, Y.H.; Choi, N.S.; Kim, Y.; Song, J.J.; Kim, J.S. Cloning, expression, and characterization of a new deoxyribose 5-phosphate aldolase from Yersinia sp. EA015 (2009), Protein Expr. Purif., 68, 196-200.
Organisms: Yersinia sp. EA015
Protein: deoC (C0LSK9)
Substrates and products: 2-deoxy-D-ribose-5-phosphate -> D-glyceraldehyde 3-phosphate + acetaldehyde
Inhibitors (-): 2-deoxy-D-ribose-5-phosphate-producing activity of the enzyme remains even at 300 mM acetaldehyde
KM: 9.1 mM for 2-deoxy-D-ribose-5-phosphate (in 100 mM Tris-HCl buffer, pH 8.8, 0.3 mM NADH, 10 U alcohol dehydrogenase, 1 mM 2-deoxy-D-ribose-5-phosphate)
Specific activity: 56 µmol/min/mg (crude extract); 137 µmol/min/mg (2.4fold purified enzyme)
Subunits: x * 24800, SDS-PAGE
Molecular weight: 24800 Da (x * 24800, SDS-PAGE)
pH optimum: 6
Temperature optimum: 50 °C
Cloning: into a pET302/NT-his expression vector and overexpressed in Escherichia coli BL21 (DE3)
Purification: by Ni-NTA affinity chromatography, 2.4fold, with a yield of 43%
Application: biotechnology (DERA has the potential to resist high concentrations of acetaldehyde and may serve as an industrial catalyst)
Names used: deoxyribose 5-phosphate aldolase; DERA

Wang, Q.; Chen, R.; Du, P.; Wu, H.; Pei, X.; Yang, B.; Yang, L.; Huang, L.; Liu, J.; Xie, T. Cloning and characterization of thermostable-deoxy-D-ribose-5-phosphate aldolase from Hyperthermus butylicus (2010), Afr. J. Biotechnol., 9, 2898-2905.
Organisms: Hyperthermus butylicus
Protein: Hbut_0962 (A2BLE9)
Substrates and products: 2-deoxy-D-ribose 5-phosphate -> D-glyceraldehyde 3-phosphate + acetaldehyde
Subunits: homodimer 2 * 26000, SDS-PAGE; homodimer 2 * 26400, calculated from amino acid sequence
Molecular weight: 26000 2 * 26000, SDS-PAGE; 26400 2 * 26400, calculated from amino acid sequence; 52000 gel filtration
Temperature optimum: 80
pH stability: 4 11 after heating at pH levels ranging from 4.0 to 11.0 for 30 min at 50°C, the enzyme shows no loss of activity
Stability: the enzyme retains more than 75% activity after exposure for 8 h to 300 mM acetaldehyde at 25°C.
Cloning: expressed in Escherichia coli BL21-CodonPlus (DE3)-RIL cells
Purification: Ni-NTA agarose column chromatography
Names used: 2-deoxy-D-ribose-5-phosphate aldolase; DERA
KM (mM): 0.15 2-deoxy-D-ribose 5-phosphate in 100 mM sodium acetate buffer (pH 5.5) at 25°C
Organic Solvent Stability: 1,4-dioxane the enzyme retains 28% and 78% activity in 20% (v/v) and 5% (v/v) 1,4-dioxane, respectively; acetonitrile the enzyme loses activity completely in 20% (v/v) and shows 64% activity in 5% (v/v) acetonitrile; dimethyl sulfoxide the enzyme retains 61% and 78% activity in 20% (v/v) and 5% (v/v) dimethylsulfoxide, respectively; isopropanol the enzyme retains 11% and 72% activity in 20% (v/v) and 5% (v/v) isopropanol, respectively; Methanol the enzyme retains 67% and 89% activity in 20% (v/v) and 5% (v/v) methanol, respectively; tetrahydrofuran the enzyme loses activity completely in 20% (v/v) and shows 72% activity in 5% (v/v) tetrahydrofuran
Specific activity (µmol/min/mg): 0.2 crude cell extract, in 100 mM sodium acetate buffer (pH 5.5) at 25°C; 0.5 after 2.5fold purification, in 100 mM sodium acetate buffer (pH 5.5) at 25°C
Temperature Range [°C]: 70 80 the enzyme exhibits similar activity at temperatures between 70-80°C. The activity sharply decreases below 70°C and above 80°C
Temperature Stability [°C]: 90 100 no activity loss is observed after incubation at 90°C for 10 min. After incubation at 100°C for 10 min, the enzyme retains 80% residual activity
pH Optimum: 5.5
pH Range: 5 6 more than 65% activity between pH 5.0 and 6.0, enzyme activity decreases sharply below pH 5.0 and above pH 7.0

Pei, X.; Wang, Q.; Li, C.; Qiu, X.; Xie, K.; Huang, L.; Wang, A.; Zeng, Z.; Xie, T. Efficient production of a thermophilic 2-deoxyribose-5-phosphate aldolase in glucose-limited fed-batch cultivations of Escherichia coli by continuous lactose induction strategy (2011), Appl. Biochem. Biotechnol., 165, 416-425.
Organisms: Hyperthermus butylicus
Substrates and products: 2-deoxy-D-ribose 5-phosphate -> D-glyceraldehyde 3-phosphate + acetaldehyde
Expression: up-regulated (lactose can induce DERA formation efficiently as isopropyl-beta-D-thiogalactoside. The enzyme concentration increases with the lactose content and reaches a plateau at a concentration of 2.0 g/l)
Cloning: expressed in Escherichia coli BL21(DE3) cells; expression in Escherichia coli
Application: synthesis (production of enzyme using a continuous lactose induction strategy. The lactose concentration in the feed medium affects directly the expression of the target protein. The use of 50 g/L in the feed medium results in an expression level of above 30%, and the maximum final enzyme concentration of 16200 U/l. The acetate concentration remains at a low level in the fed-batch phase, less than 0.5 g/l)
Names used: 2-Deoxyribose-5-phosphate aldolase; DERA

Kim, Y.M.; Choi, N.S.; Kim, Y.O.; Son, D.H.; Chang, Y.H.; Song, J.J.; Kim, J.S. Expression and characterization of a novel deoxyribose 5-phosphate aldolase from Paenibacillus sp. EA001 (2010), J. Microbiol. Biotechnol., 20, 995-1000.
Organisms: Paenibacillus sp., Paenibacillus sp. EA001
Protein: deoC (C7E719) [Paenibacillus sp., Paenibacillus sp. EA001]
Substrates and products: 2-deoxy-D-ribose 5-phosphate <=> D-glyceraldehyde 3-phosphate + acetaldehyde [Paenibacillus sp., Paenibacillus sp. EA001]; D-glyceraldehyde 3-phosphate + acetaldehyde <=> 2-deoxy-D-ribose 5-phosphate [Paenibacillus sp., Paenibacillus sp. EA001]
Activators (+): acetaldehyde (the enzyme shows the highest activity at up to 100 mM acetaldehyde, and also shows some activity at 300 mM acetaldehyde) [Paenibacillus sp.]
KM: 145 mM for 2-deoxy-D-ribose 5-phosphate (in 100 mM Tris-HCl buffer (pH 8.8), at 50°C) [Paenibacillus sp.]
kcat: 320 s-1 for 2-deoxy-D-ribose 5-phosphate (in 100 mM Tris-HCl buffer (pH 8.8), at 50°C) [Paenibacillus sp.]
Specific activity: 44 µmol/min/mg (crude extract, using 2-deoxy-D-ribose 5-phosphate as substrate, in 100 mM Tris-HCl buffer (pH 8.8), at 50°C) [Paenibacillus sp.]; 62 µmol/min/mg (after 1.4fold purification, using 2-deoxy-D-ribose 5-phosphate as substrate, in 100 mM Tris-HCl buffer (pH 8.8), at 50°C) [Paenibacillus sp.]
Subunits: x * 24500, calculated from amino acid sequence [Paenibacillus sp.]; x * 24500, estimated from SDS-PAGE [Paenibacillus sp.]
Molecular weight: 24500 Da (x * 24500, calculated from amino acid sequence) [Paenibacillus sp.]; 24500 Da (x * 24500, estimated from SDS-PAGE) [Paenibacillus sp.]
pH optimum: 6 [Paenibacillus sp.]
pH range: 6-10 [Paenibacillus sp.]
Temperature optimum: 50 °C [Paenibacillus sp.]
Temperature range: 10-70 °C [Paenibacillus sp.]
Thermal stability: 60 °C (the enzyme retains full activity after 1 h at 35-55°C, the enzyme retains 80% activity after incubation at 60°C for 1 h, almost no activity is observed after 1 h at 65°C) [Paenibacillus sp.]
Stability: the enzyme shows stability toward a high concentration of acetaldehyde (100 mM) [Paenibacillus sp.]
Cloning: expressed in Escherichia coli BL21(DE3) cells [Paenibacillus sp.]
Purification: Ni-NTA agarose column chromatography [Paenibacillus sp.]
Names used: DeoC [Paenibacillus sp.]; deoxyribose 5-phosphate aldolase [Paenibacillus sp.]; DERA [Paenibacillus sp.]

Ueno, A.; Dautu, G.; Saiki, E.; Haga, K.; Igarashi, M. Toxoplasma gondii deoxyribose phosphate aldolase-like protein (TgDPA) interacts with actin depolymerizing factor (TgADF) to enhance the actin filament dynamics in the bradyzoite stage (2010), Mol. Biochem. Parasitol., 173, 39-42.
Organisms: Toxoplasma gondii, Toxoplasma gondii RH
Function: physiological function (Toxoplasma gondii deoxyribose phosphate aldolase-like protein interacts with actin depolymerizing factor to enhance the actin filament dynamics in the bradyzoite stage) [Toxoplasma gondii]
Source tissue: bradyzoite (expressed predominantly in bradyzoites) [Toxoplasma gondii]
Names used: deoxyribose phosphate aldolase-like protein [Toxoplasma gondii]; DPA [Toxoplasma gondii]

Yin, X.; Wang, Q.; Zhao, S.; Du, P.; Xie, K.; Jin, P.; Xie, T. Cloning and characterization of a thermostable 2-deoxy-D-ribose-5-phosphate aldolase from Aciduliprofundum boonei (2011), Afr. J. Biotechnol., 10, 16260-16266.
Organisms: Aciduliprofundum boonei
Protein: deoC (B5IEU6)
Substrates and products: 2-deoxy-D-ribose 5-phosphate -> D-glyceraldehyde 3-phosphate + acetaldehyde
KM: 0.1-2 mM for 2-deoxy-D-ribose 5-phosphate (pH 5.5, 25°C)
Subunits: dimer (2 * 26600, calculated and SDS-PAGE)
Molecular weight: 26600 Da (2 * 26600, calculated and SDS-PAGE); 53000 Da (gel filtration)
pH optimum: 7
pH range: 6.5-7.5 (at least 75% of maximum activity)
Temperature optimum: 80 °C
Thermal stability: 50 °C (30 min, no significant loss of activity); 80 °C (10 min, no loss of activity)
Organic solvents: acetaldehyde (250 mM, 25°C, up to 4 h,70% residual activity)
Cloning: expression in Escherichia coli
Purification: recombinant protein

Kullartz, I.; Pietruszka, J. Cloning and characterisation of a new 2-deoxy-D-ribose-5-phosphate aldolase from Rhodococcus erythropolis (2012), J. Biotechnol., 161, 174-180.
Organisms: Rhodococcus erythropolis, Rhodococcus erythropolis DSM 311
Substrates and products: 2-deoxy-D-ribose -> D-glyceraldehyde + acetaldehyde [Rhodococcus erythropolis, Rhodococcus erythropolis DSM 311]; 2-deoxy-D-ribose 5-phosphate -> D-glyceraldehyde 3-phosphate + acetaldehyde [Rhodococcus erythropolis, Rhodococcus erythropolis DSM 311]
KM: 4.84 mM for 2-deoxy-D-ribose 5-phosphate (pH 7.0, 25°C) [Rhodococcus erythropolis]; 418 mM for 2-deoxy-D-ribose (pH 7.0, 25°C) [Rhodococcus erythropolis]
kcat: 1.23 s-1 for 2-deoxy-D-ribose (pH 7.0, 25°C) [Rhodococcus erythropolis]; 18 s-1 for 2-deoxy-D-ribose 5-phosphate (pH 7.0, 25°C) [Rhodococcus erythropolis]
kcat/KM: 0.0029 mM-1 s-1 for 2-deoxy-D-ribose (pH 7.0, 25°C) [Rhodococcus erythropolis]; 3.78 mM-1 s-1 for 2-deoxy-D-ribose 5-phosphate (pH 7.0, 25°C) [Rhodococcus erythropolis]
Subunits: dimer (2 * 22900, calculated, 2 * 2000, SDS-PAGE) [Rhodococcus erythropolis]
Molecular weight: 22900 Da (2 * 22900, calculated, 2 * 2000, SDS-PAGE) [Rhodococcus erythropolis]; 44000 Da (gel filtration) [Rhodococcus erythropolis]
pH optimum: 7 [Rhodococcus erythropolis]
pH range: 9 (80% of maximum activity) [Rhodococcus erythropolis]
Temperature optimum: 70 °C [Rhodococcus erythropolis]
Temperature range: 25 °C (85% of maximum activity) [Rhodococcus erythropolis]
pH stability: 9 (half-life 20 days) [Rhodococcus erythropolis]
Thermal stability: 25 °C (half-life 70 h) [Rhodococcus erythropolis]; 65 °C (half-life 2 min) [Rhodococcus erythropolis]
Organic solvents: acetaldehyde (300 mM, half-life 64 min) [Rhodococcus erythropolis]; dimethyl sulfoxide (20%, about 90% residual activity) [Rhodococcus erythropolis]; Ethanol (20%, about 50-60% residual activity) [Rhodococcus erythropolis]; Ethyl acetate (20%, about 50-60% residual activity) [Rhodococcus erythropolis]; Methanol (20%, about 50-60% residual activity) [Rhodococcus erythropolis]; methyl-tert-butylether (20%, about 50-60% residual activity) [Rhodococcus erythropolis]; almost complete loss of lost activity in 20% tetrahydrofuran, acetonitrile and iso-propanol [Rhodococcus erythropolis]

Reinicke, S.; Rees, H.C.; Espeel, P.; Vanparijs, N.; Bisterfeld, C.; Dick, M.; Rosencrantz, R.R.; Brezesinski, G.; de Geest, B.G.; Du Prez, F.E.; Pietruszka, J.; Boeker, A. Immobilization of 2-deoxy-D-ribose-5-phosphate aldolase in polymeric thin films via the Langmuir-Schaefer Technique (2017), ACS Appl. Mater. Interfaces, 9, 8317-8326 .
Organisms: Escherichia coli
Cloning: expressed in Escherichia coli
Application: industry (ultrathin enzymatically active films are useful for applications in which only small quantities of active material are needed and at the same time quick response and contact times without diffusion limitation are wanted. 2-Deoxy-D-ribose-5-phosphate aldolase can be immobilized in a thin polymer layer at the air-water interface and transferred to a suitable support by the Langmuir-Schaefer technique under full conservation of enzymatic activity. The polymer in use is a poly(N-isopropylacrylamide-co-N-2-thiolactone acrylamide) statistical copolymer in which the thiolactone units serve a multitude of purposes including hydrophobization of the polymer, covalent binding of the enzyme and the support and finally cross-linking of the polymer matrix. The application of this type of polymer keeps the whole approach simple as additional cocomponents such as cross-linkers are avoided)
Names used: DERA

Subrizi, F.; Crucianelli, M.; Grossi, V.; Passacantando, M.; Botta, G.; Antiochia, R.; Saladino, R. Versatile and efficient immobilization of 2-deoxyribose-5-phosphate aldolase (DERA) on multiwalled carbon nanotubes (2014), ACS Catal., 4, 3059-3068 .
Organisms: Escherichia coli
Protein: deoC (P0A6L0)
Substrates and products: 2-deoxy-D-ribose 5-phosphate -> D-glyceraldehyde 3-phosphate + acetaldehyde; acetaldehyde + acetaldehyde -> ? (enzyme directly immobilized through ionic exchange interactions on oxidized multiwalled carbon nanotubes catalyzes the reaction of acetaldehyde alone (self-condensation) or in the presence of chloro-acetaldehyde. The corresponding cyclic lactols are obtained in higher yield than with the native enzyme); chloroacetaldehyde + acetaldehyde -> ? (enzyme directly immobilized through ionic exchange interactions on oxidized multiwalled carbon nanotubes catalyzes the reaction of acetaldehyde alone (self-condensation) or in the presence of chloro-acetaldehyde. The corresponding cyclic lactols are obtained in higher yield than with the native enzyme)
KM: 0.34 mM for 2-deoxy-D-ribose 5-phosphate (pH 7.5, 25°C, enzyme directly immobilized through ionic exchange interactions on oxidized multiwalled carbon nanotubes); 0.55 mM for 2-deoxy-D-ribose 5-phosphate (pH 7.5, 25°C, soluble enzyme)
pH optimum: 7.5 (assay at)
Temperature optimum: 25 °C (assay at)
Stability: the enzyme directly immobilized through ionic exchange interactions on oxidized multiwalled carbon nanotubes is stable with a high tolerance to acetaldehyde, and maintains its activity for several days, being reused for five runs
Storage: 25°C, up to 15 days, the enzyme directly immobilized through ionic exchange interactions on oxidized multiwalled carbon nanotubes retains almost the full activity. The soluble enzyme shows a decrease of activity after the first 5 days, thereby reaching a value of ca. 80% of residual activity after 15 days
Names used: 2-Deoxyribose-5-phosphate aldolase; DERA

Li, J.; Yang, J.; Men, Y.; Zeng, Y.; Zhu, Y.; Dong, C.; Sun, Y.; Ma, Y. Biosynthesis of 2-deoxysugars using whole-cell catalyst expressing 2-deoxy-D-ribose 5-phosphate aldolase (2015), Appl. Microbiol. Biotechnol., 99, 7963-7972 .
Organisms: Klebsiella pneumoniae
Inhibitors (-): acetaldehyde (the activity of wild-type enzyme sharply dropps by 43 % under 200 mM D-glyceraldehyde and acetaldehyde, which limits its large-scale synthetic applications); D-glyceraldehyde (the activity of wild-type enzyme sharply dropps by 43 % under 200 mM D-glyceraldehyde and acetaldehyde, which limits its large-scale synthetic applications)
Variants: F165I (mutant enzyme shows 87.5 % of the activity of wild-type enzyme, preferable substrate tolerance compared with wild-type enzyme KDERA when the reactions are performed with 200 mM D-glyceraldehyde and acetaldehyde); F200I (2.4fold improvement in enzyme activities compared to wild-type enzyme, preferable substrate tolerance compared with wild-type enzyme KDERA when the reactions are performed with 200 mM D-glyceraldehyde and acetaldehyde); F200I/DELTAY259 (substrate tolerance of the mutant enzyme is 37.3 % higher than that of wild-type enzyme); G171S (inactive mutant enzyme); L20D (inactive mutant enzyme); M185V (1.8fold improvement in enzyme activities compared to wild-type enzyme, preferable substrate tolerance compared with wild-type enzyme KDERA when the reactions are performed with 200 mM D-glyceraldehyde and acetaldehyde); S238D/F200I/DELTAY259 (3.15fold improvement in enzyme activity and a 1.54fold increase in substrate tolerance towards D-glyceraldehyde compared with the wild type); T168L (mutant enzyme is virtually inactive)
Application: synthesis (biosynthesis of 2-deoxysugars using whole-cell catalyst expressing 2-deoxy-D-ribose 5-phosphate aldolase. A whole-cell transformation strategy using resting cells of the BL21(pKDERA12) strain, containing the expressed plasmid pKDERA12 (S238D/F200I/DELTAY259), results in increase in 2-deoxy-D-ribose yield from 0.41 mol/mol D-glyceraldehyde to 0.81 mol/mol D-glyceraldehyde and higher substrate tolerance from 0.5 to 3 M compared to in vitro assays. With further optimization of the transformation process, the BL21(pKDERA12) strain produces 2.14 M (287.06 g/l) 2-deoxy-D-ribose, with a yield of 0.71 mol/mol D-glyceraldehyde and average productivity of 0.13 mol/l*h (17.94 g/l*h). The results demonstrate the potential for large-scale production of 2-deoxy-D-ribose using the BL21(pKDERA12) strain. Furthermore, the BL21(pKDERA12) strain also exhibits the ability to efficiently produce 2-deoxy-D-altrose from D-erythrose, as well as 2-deoxy-L-xylose and 2-deoxy-L-ribose from L-glyceraldehyde)
Names used: 2-deoxy-D-ribose 5-phosphate aldolase; DERA

Salleron, L.; Magistrelli, G.; Mary, C.; Fischer, N.; Bairoch, A.; Lane, L. DERA is the human deoxyribose phosphate aldolase and is involved in stress response (2014), Biochim. Biophys. Acta, 1843, 2913-2925 .
Organisms: Homo sapiens
Protein: DERA (Q9Y315)
Substrates and products: 2-deoxy-D-ribose 5-phosphate -> D-glyceraldehyde 3-phosphate + acetaldehyde
Function: metabolism (the expression of deoxyribose-phosphate aldolase enables cells in which mitochondrial ATP production is abolished to make use of extracellular deoxyinosine to maintain ATP levels. This pathway may allow cells with high deoxyribose-phosphate aldolase activity, such as liver cells, to minimize or delay stress-induced damage by producing energy through deoxynucleoside degradation); physiological function (the enzyme is involved in stress response. The enzyme interacts with the stress granule component YBX1 and is recruited to stress granules after oxidative or mitochondrial stress)
Localisation: stress granule
Source tissue: Caco-2 cell (high activity); colon (mainly expressed in lung, liver and colon); Hep-G2 cell (moderate activity); Huh-7 cell (among human cell lines, the highest deoxyribose-phosphate aldolase mRNA level and deoxyribose phosphate aldolase activity are observed in liver-derived Huh-7 cells); JURKAT cell (moderate activity); liver (mainly expressed in lung, liver and colon); lung (mainly expressed in lung, liver and colon)
Variants: down (cells in which deoxyribose-phosphate aldolase expression is down-regulated using short hairpin RNA form fewer stress granules and are more prone to apoptosis after clotrimazole stress, suggesting the importance of deoxyribose-phosphate aldolase for stress granule formation)
pH optimum: 6.8 (assay at)
Temperature optimum: 37 °C (assay at)
Cloning: DERA-6xHis and mutants (K218A, K254A and K218A/K254A) are overexpressed in HeLa cells
Names used: DERA

Zhang, S.; Bisterfeld, C.; Bramski, J.; Vanparijs, N.; De Geest, B.G.; Pietruszka, J.; Boeker, A.; Reinicke, S. Biocatalytically active thin films via self-assembly of 2-deoxy-D-ribose-5-phosphate aldolase-poly(N-isopropylacrylamide) conjugates (2018), Bioconjug. Chem., 29, 104-116 .
Organisms: Escherichia coli
Cloning: expression in Escherichia coli
Application: synthesis (industrial application of the enzyme for the synthesis of a key building block for the pharmaceutical blockbuster atorvastatin. The main drawback of the enzyme being used in such a process is its sensitivity to industrially relevant concentrations of the substrate and the occurrence of product inhibition. Product inhibition can be avoided by coupling the catalytic transformation with transport processes, which, in turn, would require an immobilization of the enzyme within a thin film that can be deposited on a membrane support. A fabrication process for such films is developed that is based on the formation of DERA-poly(N-isopropylacrylamide) conjugates that are subsequently allowed to self-assemble at an air-water interface to yield the respective film)
Names used: 2-deoxy-D-ribose-5-phosphate aldolase; DERA

Ma, H.; Szeler, K.; Kamerlin, S.C.L.; Widersten, M. Linking coupled motions and entropic effects to the catalytic activity of 2-deoxyribose-5-phosphate aldolase (DERA) (2016), Chem. Sci., 7, 1415-1421 .
Organisms: Escherichia coli
Protein: deoC (P0A6L0)
Substrates and products: 2-deoxy-D-ribose 5-phosphate <=> D-glyceraldehyde 3-phosphate + acetaldehyde; D-glyceraldehyde 3-phosphate + acetaldehyde <=> 2-deoxy-D-ribose 5-phosphate
KM: 0.096 mM for 2-deoxy-D-ribose 5-phosphate (pH 8.0, 30°C, wild-type enzyme); 3 mM for 2-deoxy-D-ribose 5-phosphate (pH 8.0, 30°C, mutant enzyme S239P); 9.6 mM for 2-deoxy-D-ribose 5-phosphate (pH 8.0, 30°C, mutant enzyme S238I/S239I)
kcat: 1.4 s-1 for 2-deoxy-D-ribose 5-phosphate (pH 8.0, 30°C, mutant enzyme S238I/S239I); 11 s-1 for 2-deoxy-D-ribose 5-phosphate (pH 8.0, 30°C, mutant enzyme S239P); 15 s-1 for 2-deoxy-D-ribose 5-phosphate (pH 8.0, 30°C, wild-type enzyme)
kcat/KM: 0.15 mM-1 s-1 for 2-deoxy-D-ribose 5-phosphate (pH 8.0, 30°C, mutant enzyme S238I/S239I); 3.6 mM-1 s-1 for 2-deoxy-D-ribose 5-phosphate (pH 8.0, 30°C, mutant enzyme S239P); 130 mM-1 s-1 for 2-deoxy-D-ribose 5-phosphate (pH 8.0, 30°C, wild-type enzyme)
Function: metabolism (the enzyme is involved in the pentose phosphate pathway)
Variants: S238P (completely abolished catalytic activity in the retro-aldol reaction); S238P/S239P (completely abolished catalytic activity in the retro-aldol reaction); S239P (the mutant enzyme increases the enthalpy change at the transition state, relative to the wild-type enzyme, but concomitant loss in entropy causes an overall relative loss in the TS free energy change. This entropy loss, as measured by the temperature dependence of catalysed rates, is mirrored in both a drastic loss in dynamics of the enzyme, which contributes to phosphate binding, as well as an overall loss in anti-correlated motions distributed over the entire protein)
Application: synthesis (the enzyme is an interesting candidate for bio-catalysis of carbo-ligation reactions, which are central to synthetic chemistry)
Names used: 2-Deoxyribose-5-phosphate aldolase; DERA

Bramski, J.; Dick, M.; Pietruszka, J.; Classen, T. Probing the acetaldehyde-sensitivity of 2-deoxy-ribose-5-phosphate aldolase (DERA) leads to resistant variants (2017), J. Biotechnol., 258, 56-58 .
Organisms: Rhodococcus erythropolis, Rhodococcus erythropolis NBRC 100887
Protein: deoC (C0ZUQ6) [Rhodococcus erythropolis, Rhodococcus erythropolis NBRC 100887]
Inhibitors (-): acetaldehyde [Rhodococcus erythropolis]; crotonaldehyde (the enzyme produces crotonaldehyde as side reaction from acetaldehyde which is then an irreversible inhibitor forming a covalent Michael-adduct within the active site in particular with cysteine 47) [Rhodococcus erythropolis]
Variants: C47A (the mutant enzyme is highly sensitive to crotonaldehyde and acetaldehyde) [Rhodococcus erythropolis]; C47G (the mutant enzyme is highly sensitive to crotonaldehyde and acetaldehyde) [Rhodococcus erythropolis]; C47L (the mutant enzyme shows no loss in stereoselectivity, the mutant is fully resistant to inhibition by crotonaldehyde) [Rhodococcus erythropolis]; C47M (the mutant is both, the most acetaldehyde resistant variant and well performing on stereoselectivity, it is less resistant to crotonaldehyde than mutant C47M) [Rhodococcus erythropolis]; C47S (although serine is similar to cysteine, this variant is ten times more stable against acetaldehyde than the wildtype) [Rhodococcus erythropolis]
Cloning: expression in Escherichia coli BL21(DE3) [Rhodococcus erythropolis]
Names used: 2-deoxy-D-ribose-5-phosphate aldolase [Rhodococcus erythropolis]; DeoC [Rhodococcus erythropolis]; DERA [Rhodococcus erythropolis]